EC 6.3.2.60: glutamate---[amino group carrier protein] ligase (BRENDA)
MetaCyc pathways: L-arginine biosynthesis IV (archaea)

Ouchi, T.; Tomita, T.; Horie, A.; Yoshida, A.; Takahashi, K.; Nishida, H.; Lassak, K.; Taka, H.; Mineki, R.; Fujimura, T.; Kosono, S.; Nishiyama, C.; Masui, R.; Kuramitsu, S.; Albers, S.V.; Kuzuyama, T.; Nishiyama, M. Lysine and arginine biosyntheses mediated by a common carrier protein in Sulfolobus (2013), Nat. Chem. Biol., 9, 277-283.
Organisms: Sulfolobus acidocaldarius, Sulfolobus acidocaldarius ATCC 33909, Sulfolobus acidocaldarius DSM 639, Sulfolobus acidocaldarius JCM 8929, Sulfolobus acidocaldarius NBRC 15157, Sulfolobus acidocaldarius NCIMB 11770
Protein: argX (Q4J8E7) [Sulfolobus acidocaldarius, Sulfolobus acidocaldarius ATCC 33909, Sulfolobus acidocaldarius DSM 639, Sulfolobus acidocaldarius JCM 8929, Sulfolobus acidocaldarius NBRC 15157, Sulfolobus acidocaldarius NCIMB 11770]
Natural substrates and products: ATP + L-glutamate + [LysW]-C-terminal-L-glutamate -> ADP + phosphate + [LysW]-C-terminal-gamma-(L-glutamyl)-L-glutamate [Sulfolobus acidocaldarius, Sulfolobus acidocaldarius DSM 639, Sulfolobus acidocaldarius ATCC 33909, Sulfolobus acidocaldarius JCM 8929, Sulfolobus acidocaldarius NBRC 15157, Sulfolobus acidocaldarius NCIMB 11770]
Cofactors: ATP [Sulfolobus acidocaldarius]
Metals and ions: Mg2+ (required) [Sulfolobus acidocaldarius]; LysW contains an N-terminally bound Zn2+ [Sulfolobus acidocaldarius]; sulfate (enzyme bound, the sulfate ion is replaced with the phosphate moiety of acylphosphate intermediate of StLysW in the structure model) [Sulfolobus acidocaldarius]
Function: evolution (gene duplication events at different stages of evolution led to ArgX and LysX (EC 6.3.2.43)) [Sulfolobus acidocaldarius]; metabolism (lysine and arginine biosyntheses are mediated by a common carrier protein in Sulfolobus acidocaldarius. In this archaeon, after LysW modification, AAA and glutamate are converted to lysine and ornithine, respectively, by a single set of enzymes with dual functions) [Sulfolobus acidocaldarius]; StArgX/ADP structrue analysis, and structure of substrate StLysW and recognition by enzyme StArgX, structural model of the phosphoryl intermediate in the StArgX reaction, overview. The alpha-amino group of the substrate glutmate molecule is to be ligated with the gamma-carboxyl group of Glu56 residue of StLysW. Interaction analysis of ArgX and LysW [Sulfolobus acidocaldarius]; physiological function (the hyperthermophilic archaeon Sulfolobus acidocaldarius not only biosynthesizes lysine through LysW-mediated protection of alpha-aminoadipate (AAA), but also uses the amino-group carrier protein LysW to protect the amino group of glutamate in arginine biosynthesis, cf. EC 6.3.2.43. ArgX is the enzyme responsible for modification and protection of the amino moiety of glutamate with LysW) [Sulfolobus acidocaldarius]
Crystal structure: purified recombinant enzyme in complex with ADP and with substrate StLysW, X-ray diffraction structure determination and analysis at 1.8 A resolution [Sulfolobus acidocaldarius]
Cloning: gene argX, sequence comparisons and phylogenetic analysis [Sulfolobus acidocaldarius]
Names used: ArgX [Sulfolobus acidocaldarius]; cf. EC 6.3.2.43 [Sulfolobus acidocaldarius]; StArgX [Sulfolobus acidocaldarius]

Yoshida, A.; Tomita, T.; Atomi, H.; Kuzuyama, T.; Nishiyama, M. Lysine biosynthesis of Thermococcus kodakarensis with the capacity to function as an ornithine biosynthetic system (2016), J. Biol. Chem., 291, 21630-21643 .
Organisms: Thermococcus kodakarensis, Thermococcus kodakarensis ATCC BAA-918, Thermococcus kodakarensis JCM 12380
Protein: TK0278 (Q5JFW0) (Pyrococcus kodakaraensis strain KOD1) [Thermococcus kodakarensis, Thermococcus kodakarensis ATCC BAA-918, Thermococcus kodakarensis JCM 12380]
Reaction and mechanism: ATP + L-glutamate + an [amino-group carrier protein]-C-terminal-L-glutamate = ADP + phosphate + an [amino-group carrier protein]-C-terminal-gamma-(L-glutamyl)-L-glutamate (substrate-recognition mechanism of bifunctional TkLysX/ArgX) [Thermococcus kodakarensis]
Natural substrates and products: ATP + L-glutamate + an [amino-group carrier protein]-C-terminal-L-glutamate -> ADP + phosphate + an [amino-group carrier protein]-C-terminal-gamma-(L-glutamyl)-L-glutamate [Thermococcus kodakarensis]
Substrates and products: ATP + L-glutamate + an [amino-group carrier protein mutant E42R]-C-terminal-L-glutamate -> ADP + phosphate + an [amino-group carrier protein mutant E42R]-C-terminal-gamma-(L-glutamyl)-L-glutamate [Thermococcus kodakarensis]; ATP + L-glutamate + an [amino-group carrier protein]-C-terminal-L-glutamate -> ADP + phosphate + an [amino-group carrier protein]-C-terminal-gamma-(L-glutamyl)-L-glutamate (the amino-group carrier protein is LysW. Determination of the crystal structure of the LysX family protein from Thermococcus kodakarensis, which catalyzes the conjugation of LysW with either alpha-aminoadipate (AAA) or glutamate, in a complex with LysW-gamma-AAA. Residue Tyr175 in TkLysX/ArgX plays a critical role in the recognition of glutamate) [Thermococcus kodakarensis]; purified recombinant TK0278 recognizes alpha-aminoadipate (AAA) and glutamate as substrates and ligated both compounds with TK0279, an amino group carrier protein LysW in this microorganism, in an ATP-dependent manner [Thermococcus kodakarensis]
Cofactors: ATP [Thermococcus kodakarensis]
Metals and ions: Mg2+ (required, two Mg2+ ions per enzyme molecule) [Thermococcus kodakarensis]; LysW contains a Zn2+ [Thermococcus kodakarensis]
Specific activity: 0.016 µmol/min/mg (pH 8.0, 60°C, recombinant enzyme) [Thermococcus kodakarensis]
Function: evolution (proposal of a mechanism for substrate recognition and its relationship with molecular evolution among LysX family proteins, which have different substrate specificities) [Thermococcus kodakarensis]; malfunction (enzyme mutants Y175I, I185Y, N250G, and S251F exhibit an apparent substrate preference for glutamate, suggesting that Tyr at 185 compensates for the function of Tyr175 in the recognition of the gamma-carboxyl group of glutamate) [Thermococcus kodakarensis]; metabolism (the enzyme is part of the lysine biosynthetic pathway in Thermococcus kodakarensis, overview. The lysine biosynthetic enzymes of Thermococcus kodakarensis convert AAA/Glu to lysine/ornithine) [Thermococcus kodakarensis]; the modification by TK0278 and successive phosphorylation by TK0276 occurr at the C terminus of TkLysW. Residue Tyr175 in TkLysX/ArgX plays a critical role in the recognition of glutamate. Residues Thr196, Asn250, and Ala251 are involved in the recognition of the delta-carboxyl group of AAA. The Tyr residue at strand beta10, the Tyr residue at strand beta11, and the Thr residue at the large loop as the additional key residues that define substrate specificity in LysX family proteins [Thermococcus kodakarensis]; physiological function (purified recombinant TK0278 recognizes alpha-aminoadipate (AAA) and glutamate as substrates and ligated both compounds with TK0279, an amino group carrier protein LysW in this microorganism, in an ATP-dependent manner. Proposal of a mechanism for substrate recognition) [Thermococcus kodakarensis]
Variants: I185Y (site-directed mutagenesis, the mutant exhibits an apparent substrate preference for glutamate) [Thermococcus kodakarensis]; the N250G/A251F mutant is not produced as a soluble protein [Thermococcus kodakarensis]; N250G (site-directed mutagenesis, the mutant exhibits an apparent substrate preference for glutamate) [Thermococcus kodakarensis]; S251F (site-directed mutagenesis, the mutant exhibits an apparent substrate preference for glutamate) [Thermococcus kodakarensis]; Y175I (site-directed mutagenesis, the mutant exhibits an apparent substrate preference for glutamate) [Thermococcus kodakarensis]
Subunits: tetramer (the crystal asymmetric unit contains two TkLysX/ArgX tetramers, two intact TkLysW monomers each with one zinc atom, four partial TkLysW, eight ADP molecules, five phosphate ions, two sulfate ions, nine magnesium atoms, one free AAA molecule, and 628 water molecules, binding structure, overview) [Thermococcus kodakarensis]
pH optimum: 8 (assay at) [Thermococcus kodakarensis]
Temperature optimum: 60 °C (assay at) [Thermococcus kodakarensis]
Crystal structure: purified recombinant nontagged enzyme in complex with LysW and L-glutamate, good crystals containing TkLysW-gamma-Glu are not obtained [Thermococcus kodakarensis]
Cloning: gene TK0278, recombinant expression of C-terminally His-tagged wild-type and mutant enzymes in Escherichia coli strain BL21-CodonPlus (DE3)-RIL, recombinant expression of nontagged enzyme in Escherichia coli strain BL21(DE3) [Thermococcus kodakarensis]
Purification: recombinant C-terminally His-tagged wild-type and mutant enzymes from Escherichia coli strain BL21-CodonPlus (DE3)-RIL by heat treatment at 80°C for 20 min and nickel affinity chromatography. Recombinant nontagged enzyme from Escherichia coli strain BL21(DE3) by heat treatment at 80°C for 20 min, ammonium sulfate fractionation, hydrophobic interaction chromatography, ultrafiltration, and gel filtration [Thermococcus kodakarensis]
Names used: ArgX [Thermococcus kodakarensis]; cf. EC 6.3.2.43 [Thermococcus kodakarensis]; RimK-related lysine biosynthesis protein (UniProt) [Thermococcus kodakarensis]; Tk0278 [Thermococcus kodakarensis]; TkLysX/ArgX [Thermococcus kodakarensis]

Ouchi, T.; Tomita, T.; Horie, A.; Yoshida, A.; Takahashi, K.; Nishida, H.; Lassak, K.; Taka, H.; Mineki, R.; Fujimura, T.; Kosono, S.; Nishiyama, C.; Masui, R.; Kuramitsu, S.; Albers, S.V.; Kuzuyama, T.; Nishiyama, M. Lysine and arginine biosyntheses mediated by a common carrier protein in Sulfolobus (2013), Nat. Chem. Biol., 9, 277-283 .
Organisms: Sulfolobus acidocaldarius, Sulfolobus acidocaldarius ATCC 33909, Sulfolobus acidocaldarius DSM 639, Sulfolobus acidocaldarius JCM 8929, Sulfolobus acidocaldarius NBRC 15157, Sulfolobus acidocaldarius NCIMB 11770
Protein: argX (Q4J8E7) [Sulfolobus acidocaldarius, Sulfolobus acidocaldarius ATCC 33909, Sulfolobus acidocaldarius DSM 639, Sulfolobus acidocaldarius JCM 8929, Sulfolobus acidocaldarius NBRC 15157, Sulfolobus acidocaldarius NCIMB 11770]
Natural substrates and products: ATP + L-glutamate + [LysW]-C-terminal-L-glutamate -> ADP + phosphate + [LysW]-C-terminal-gamma-(L-glutamyl)-L-glutamate [Sulfolobus acidocaldarius, Sulfolobus acidocaldarius DSM 639, Sulfolobus acidocaldarius ATCC 33909, Sulfolobus acidocaldarius NBRC 15157, Sulfolobus acidocaldarius NCIMB 11770, Sulfolobus acidocaldarius JCM 8929]
Cofactors: ATP [Sulfolobus acidocaldarius]
Metals and ions: Mg2+ (required) [Sulfolobus acidocaldarius]; LysW contains an N-terminally bound Zn2+ [Sulfolobus acidocaldarius]; sulfate (enzyme bound, the sulfate ion is replaced with the phosphate moiety of acylphosphate intermediate of StLysW in the structure model) [Sulfolobus acidocaldarius]
Function: evolution (gene duplication events at different stages of evolution led to ArgX and LysX (EC 6.3.2.43)) [Sulfolobus acidocaldarius]; metabolism (lysine and arginine biosyntheses are mediated by a common carrier protein in Sulfolobus acidocaldarius. In this archaeon, after LysW modification, AAA and glutamate are converted to lysine and ornithine, respectively, by a single set of enzymes with dual functions) [Sulfolobus acidocaldarius]; StArgX/ADP structrue analysis, and structure of substrate StLysW and recognition by enzyme StArgX, structural model of the phosphoryl intermediate in the StArgX reaction, overview. The alpha-amino group of the substrate glutmate molecule is to be ligated with the gamma-carboxyl group of Glu56 residue of StLysW. Interaction analysis of ArgX and LysW [Sulfolobus acidocaldarius]; physiological function (the hyperthermophilic archaeon Sulfolobus acidocaldarius not only biosynthesizes lysine through LysW-mediated protection of alpha-aminoadipate (AAA), but also uses the amino-group carrier protein LysW to protect the amino group of glutamate in arginine biosynthesis, cf. EC 6.3.2.43. ArgX is the enzyme responsible for modification and protection of the amino moiety of glutamate with LysW) [Sulfolobus acidocaldarius]
Crystal structure: purified recombinant enzyme in complex with ADP and with substrate StLysW, X-ray diffraction structure determination and analysis at 1.8 A resolution [Sulfolobus acidocaldarius]
Cloning: gene argX, sequence comparisons and phylogenetic analysis [Sulfolobus acidocaldarius]
Names used: ArgX [Sulfolobus acidocaldarius]; cf. EC 6.3.2.43 [Sulfolobus acidocaldarius]; StArgX [Sulfolobus acidocaldarius]